MNXR147902: ATP:rhodopsin phosphotransferase

Reaction: ATP + Rhodopsin = ADP + Phosphorhodopsin
Not balanced or not checked.
Compounds:
- ATP (MNXM3; chebi:30616), C10H12N5O13P3, charge -4, SMILES NC1=NC=NC2=C1N=CN2[C@@H]1O[C@H](COP(=O)([O-])OP(=O)([O-])OP(=O)([O-])[O-])[C@@H](O)[C@H]1O
- Rhodopsin (MNXM734355; keggC:C00778), C20H28*, charge 0, SMILES [*]=C/C=C(C)/C=C\C=C(C)\C=C\C1=C(C)CCCC1(C)C
- ADP (MNXM40333; chebi:456216), C10H12N5O10P2, charge -3, SMILES NC1=NC=NC2=C1N=CN2[C@@H]1O[C@H](COP(=O)([O-])OP(=O)([O-])[O-])[C@@H](O)[C@H]1O
- Phosphorhodopsin (MNXM9027; keggC:C02456)
EC numbers: 2.7.11.14 (rhodopsin kinase)

The same reaction in each source database:
- KEGG R02903 (ATP:rhodopsin phosphotransferase): ATP + Rhodopsin <=> ADP + Phosphorhodopsin
